# phosphatidylinositol 3,5-bisphosphate 5-phosphatase
KEGG ortholog K22913
Symbol: FIG4
EC: 3.1.3.-

## Reactions catalysed
- 1-Phosphatidyl-1D-myo-inositol 3,5-bisphosphate + H2O <=> 1-Phosphatidyl-1D-myo-inositol 3-phosphate + Orthophosphate (R12124)

## Pathways
- Inositol phosphate metabolism (map00562)
- Metabolic pathways (map01100)
- Lysosome (map04142)
- Amyotrophic lateral sclerosis (map05014)
- Pathways of neurodegeneration - multiple diseases (map05022)

## Diseases
- Amyotrophic lateral sclerosis (ALS) (H00058)
- Charcot-Marie-Tooth disease (H00264)
- Polymicrogyria (H00271)
- Yunis-Varon syndrome (H02127)

## Genes in model organisms
- Homo sapiens (human): FIG4
- Mus musculus (house mouse): Fig4
- Drosophila melanogaster (fruit fly): FIG4
- Caenorhabditis elegans (nematode): figo-1
- Saccharomyces cerevisiae (budding yeast): FIG4
- Arabidopsis thaliana (thale cress): AT1G17340, ATSAC1, AT3G14205, AT3G43220, AT5G20840
- Rattus norvegicus (rat): Fig4
- Danio rerio (zebrafish): fig4a
- Schizosaccharomyces pombe (fission yeast): fig4
- Oryza sativa japonica (Japanese rice): 4330934, 4331839, 4340387, 4344468, 9272078

## Cross-references
- COG: COG5329
- GO: 0043813

## References
- Rudge SA et al. Vacuole size control: regulation of PtdIns(3,5)P2 levels by the vacuole-associated Vac14-Fig4 complex, a PtdIns(3,5)P2-specific phosphatase. Mol Biol Cell 15:24-36 (2004) doi:10.1091/mbc.e03-05-0297
- Chow CY et al. Mutation of FIG4 causes neurodegeneration in the pale tremor mouse and patients with CMT4J. Nature 448:68-72 (2007) doi:10.1038/nature05876
